Pathway figure: In renal cancer cells, stem cell factor (SCF) binding to the c-Kit receptor (c-KitR) induces several signal transduction pathways that lead to its proliferation, invasion, survival, and angiogenesis
Paper: Possible Prognostic and Therapeutic Significance of c-Kit Expression, Mast Cell Count and Microvessel Density in Renal Cell Carcinoma. Ilaria Marech, et al. Int J Mol Sci. 2014 Jul;15(7):13060-13076. PMC4139891, F1
Candidate Homo sapiens genes, from OCR of the figure and alias matching: PDGFB, SHE, LYN, FYN, CUL2, NEDD8, STAT3, RAC1, OTP, PTEN, MTOR

Caption: In renal cancer cells, stem cell factor (SCF) binding to the c-Kit receptor (c-KitR) induces several signal transduction pathways that lead to its proliferation, invasion, survival, and angiogenesis. Moreover, the increased activation of the c-KitR pathway leads to the activation of MC, which secretes pro-angiogenic cytokines (VEGF, PDGF-β, FGF) and induces cross-talk between MC, renal cancer cells and endothelial cells leading to the consequential strengthening of pro-angiogenic signaling,. In addition, hypoxia induces HIF to stimulate the transcription of genes that lead to the secretion of pro-angiogenic factors. Abbreviations: c-KitR, c-Kit receptor; SCF, stem cell factor, VEGF, vascular endothelial growth factor; PDGF-β, platelet derived growth factor-β; FGF, Fibroblast Growth Factor; LYn, Lck/Yes-related protein kinase; FYn, FYn oncogene related to SRC, FGR, YES; Src, V-Src sarcoma (Schmidt-Ruppin A-2) viral oncogene homolog; Rac1, Ras-related C3 botulinum toxin substrate 1; JNK, c-Jun N-terminal kinase JNK; Sos, son of sevenless; Grb2, growth factor receptor-bound protein 2; Shc, SHC-adaptor protein; Ras, rat sarcoma protein; Raf, RAF proto-oncogene serine/threonine-protein kinase; Mek1/2, MAP kinase-ERK kinase; Erk1/2, Elk-related tyrosine kinase; JAK, Janus kinase;STAT3, signal transducer and activator of transcription 3; PI3K, phosphatidyl inositol 3-kinase; NF-κB, nuclear factor kappa B; AKT, protein kinase B; mTOR, mammalian target of rapamycin; PTEN, phosphatase and TEnsiN homolog; VHL,von Hippel-Lindau protein; Cul2, cullin2; Nedd8, neural precursor cell expressed developmentally down-regulated 8; RBX1, ring-box 1; VEC, E3 ubiquitin ligase complex; HIF, hypoxia-inducible factor.
